Pathway: L-arabinose degradation via L-ribulose
Organism: Phocaeicola vulgatus (strain ATCC 8482 / DSM 1447 / JCM 5826 / CCUG 4940 / NBRC 14291 / NCTC 11154) (Bacteroides vulgatus)

Class: Carbohydrate degradation

Sub-pathway: D-xylulose 5-phosphate from L-arabinose (bacterial route)
Step 1 of 3: L-arabinose isomerase, gene araA (BVU_2320), UniProt A6L2R5, EC 5.3.1.4
  beta-L-arabinopyranose = L-ribulose [RHEA:14821]
  Cofactors: Mn(2+)
  Function: Catalyzes the conversion of L-arabinose to L-ribulose.
  Evidence for the pathway: by sequence model
